One possible pathway which regulates cell migration in response to strain on fibronectin
The effects of mechanical forces on intestinal physiology and pathology. Christopher P. Gayer, et al. Cell Signal. ;21(8):1237-1244. PMC2715958, F2

One possible pathway which regulates cell migration in response to strain on fibronectin. PI3K is phosphorylated in a Src-dependent manner that also requires Src-independnet phosphorylation of FAK at tyrosine-925. Although three arms of the pathway are depicted, all three are required for strain-induced migration. FAK, focal adhesion kinase; ERK, extracellular-related kinase; GSK, glycogen synthase kinase; MLC, myosin light-chain kinase.

Text mining of the figure suggests these Homo sapiens genes: RAC1, SRC, AKT1, AKT2, GSK3B
Text mining of the figure suggests these Mus musculus genes: Rac1, Src, Akt1, Akt2
